Regulon: UxuR2 regulon
Species: Agrobacterium tumefaciens str. C58 (Cereon)
Database: RegPrecise 3
Biological process: Galacturonate utilization
Regulator family: GntR/Others
Regulator locus tag: Atu3252, Atu2821
Regulog: UxuR2 - Rhizobiales
Regulator type: Transcription factor
Size: 15 genes in 3 operons
Method: comparative genomics reconstruction; positions are relative to the first gene's start codon

Regulated operons:
Operon uxuR2-2-garD
  Sites: CAAATGGTTAGGCCGGTTT at -205 (score 4.8); ATAATGGTCAAGCCAATTA at -183 (score 5.2); TGAATGGTCAGGCCAAAAT at 1 (score 4.5)
  uxuR2-2 (Atu2821): Predicted transcriptional regulator for glucuronate/galacturonate utilization, GntR family
  garD (Atu2822): D-galactarate dehydratase/Altronate hydrolase (EC 4.2.1.7)
Operon uxuR2-dctP-dctQ-dctM-idnD2-uxuA
  Site: AAATTGGTAAGACCATCTT at -64 (score 5.3)
  uxuR2 (Atu3252): Predicted transcriptional regulator for glucuronate/galacturonate utilization, GntR family
  dctP (Atu3253): TRAP-type transport system, periplasmic component, predicted N-acetylneuraminate-binding protein
  dctQ (Atu3254): TRAP-type C4-dicarboxylate transport system, small permease component
  dctM (Atu3255): TRAP-type transport system, large permease component, predicted N-acetylneuraminate transporter
  idnD2 (Atu3256): zinc-binding dehydrogenase similar to L-idonate 5-dehydrogenase
  uxuA (Atu3257): D-Mannonate dehydratase (EC 4.2.1.8)
Operon rbsA-rbsC-rbsB-Atu2816-Atu2815-idnD3-uxaB
  Sites: ATTTTGGCCTGACCATTCA at -322 (score 4.5); TAATTGGCTTGACCATTAT at -138 (score 5.2); AAACCGGCCTAACCATTTG at -116 (score 4.8)
  rbsA (Atu2819): ABC transporter, nucleotide binding/ATPase protein (ribose)
  rbsC (Atu2818): ABC transporter, permease protein (ribose)
  rbsB (Atu2817): ABC transporter, substrate binding protein (ribose)
  Atu2816: oxidoreductase
  Atu2815: hypothetical protein
  idnD3 (Atu2814): zinc-binding dehydrogenase similar to L-idonate 5-dehydrogenase
  uxaB (Atu2813): altronate oxidoreductase
